# hypothetical protein (PA3222)

Organism: Pseudomonas aeruginosa PAO1
Location: Cytoplasmic Membrane

## Gene Ontology
Component: membrane